Organism: Homo sapiens

Complexes listed under this subunit:
1. PAT intramembrane chaperone complex: [this subunit], WDR83OS [ComplexPortal; PMID 14755292, 32814900, 36261522]

Subunit: CCDC47